Automatic matches of the figure's words to Homo sapiens gene names (unchecked): IKBKB, CHUK, TNF, RELA, NFKB2, IKBKG, RELB, REL, NFKB1

Caption: The canonical NF-κB pathway. Pro-inflammatory cytokines or stressors activate a cell receptor (e.g., Toll-like receptors or tumour necrosis factor (TNF)). This cause activation of Iκκβ, which attaches to regulatory proteins like RELA (NF-κB p65 subunit), resulting in the formation of dimers. Iκκβ is activated and transforms into IκB. IκB is then phosphorylated, ubiquitinated, and then degraded. This causes the release of the dimers attached to it (e.g., p50-RELA heterodimer). The dimers are trans-located to the nucleus and bind to NF-κB responsive genes and induce transcription of pro-inflammatory cytokines. This figure was constructed based on information provided in [,,]. NEMO = NF-κB essential modulator.
Paper: Sun Exposure and Its Effects on Human Health: Mechanisms through Which Sun Exposure Could Reduce the Risk of Developing Obesity and Cardiometabolic Dysfunction. Naomi Fleury, et al. Int J Environ Res Public Health. 2016 Oct;13(10):999. PMC5086738, Figure 2
Pathway figure: Canonical NFKB pathway
